InterferonB (IFNB) signaling pathways and autocrine/paracrine loop
IFN-β: A Contentious Player in Host–Pathogen Interaction in Tuberculosis. Naveed Sabir, et al. Int J Mol Sci. 2017 Dec;18(12):2725. PMC5751326, F1

Interferon-β (IFN-β) signaling pathways and autocrine/paracrine loop. IFN-β signaling pathways may be MyD88-independent (TRIF or TLR3-4 pathways) or MyD88-dependent pathways. The pathway that is mainly triggered by TLR3 and TLR4 requires the adaptor protein TRIF, which leads to the production of type I IFNs. TRIF engages TNF receptor associated factor 3 (TRAF3) and NAP-1 (nucleosome assembly protein-1) to activate TBK1 and IKK. TBK1 and IKK lead to the induction of the transcription factor IRF3 inducing type I IFNs. On the other hand, stimulation of TLR7/8 or TLR9 leads to recruitment of MyD88 protein, IRAK4), TRAF3, and TRAF6 and results in activation of IRAK1, IKK-α, and transcription factors IRF5/IRF7, leading to the induction of type I IFNs. Once produced, IFN-β can also enhance the activation of IRF5/IRF7, leading to augmented type I IFN induction. In addition to these main pathways associated with the production of type I IFNs, there is also an autocrine/paracrine feedback loop amplifying the production of type I IFNs. This feedback loop is initiated by type I IFNs and leads to the formation of the ISGF3 complex. Binding of this ISGF3 complex to the IFN-stimulated response element (ISRE) within the ISRE-containing genes results in type I IFN induction.

Text mining of the figure suggests these Homo sapiens genes: TLR4, TLR9, TLR7, MYD88, STAT2, STAT1, IRAK4, TRAF6, TRAF3, IRF3, IRF5, AFF2
Text mining of the figure suggests these Mus musculus genes: Tlr4, Tlr9, Tlr7, Myd88, Tbk1, Stat2, Stat1, Irak4, Traf6, Traf3, Irf3, Irf5, Aff2
